Relations of Homo sapiens ASNSD1 in Comparative Toxicogenomics Database, through Pathway Commons
Gene-to-gene relations here were derived automatically, often by joining two papers through a shared chemical. They need not mean that one gene acts on the other.

ASNSD1 is affected by 2-methylcholine [PMID 21179406]; CGP 52608 [PMID 28238834]; Lactic Acid [PMID 30851411]; acrolein [PMID 32699268]; aflatoxin B1 [PMID 27153756]; all-trans-retinoic acid [PMID 33167477]; alpha-pinene [PMID 32699268]; benzo[a]pyrene diol epoxide I [PMID 19150397, 26238291]; bisphenol A [PMID 25047013, 25181051]; calcitriol [PMID 21592394]; cyclosporin A [PMID 25562108]; dicrotophos [PMID 28302478]; kojic acid [PMID 16595896]; ozone [PMID 32699268]; sunitinib [PMID 31533062]; testosterone [PMID 21592394]; valproic acid [PMID 29154799]; volatile organic compound [PMID 32699268].
ASNSD1 is in a complex with RORA.